Rogdi (MGI:MGI:1913299)
Organism: Mus musculus
Type: Gene Ontology causal activity model

Annotated activities:
- Rogdi acts causally upstream of or within hemopoiesis [PMID 11740862]
- Rogdi has no recorded molecular function [GO_REF:0000015]
- Rogdi acts causally upstream of or within positive regulation of cell population proliferation [PMID 11740862]